# CMP-N-acetylneuraminate-beta-1,4-galactoside alpha-2,3-sialyltransferase (gene ST3GAL3, UniProt Q11203, HMDBP00207, locus 1p34.1); also called Alpha 2,3-ST 3, Beta-galactoside alpha-2,3-sialyltransferase 3, Gal beta-1,3(4) GlcNAc alpha-2,3 sialyltransferase, N-acetyllactosaminide alpha-2,3-sialyltransferase, ST3Gal III, ST3GalIII, ST3N, Sialyltransferase 6

Organism: Homo sapiens
Type: enzyme
EC: 2.4.3.6
Location: Secreted; Single-pass type II membrane protein; Golgi apparatus; Golgi stack membrane
General function: Involved in sialyltransferase activity
Specific function: Catalyzes the formation of the NeuAc-alpha-2,3-Gal-beta-1,4-GlcNAc-, NeuAc-alpha-2,3-Gal-beta-1,3-GlcNAc- or NeuAc-alpha-2,3-Gal-beta-1,3-GalNAc- sequences found in terminal carbohydrate groups of glycoproteins and glycolipids. The highest activity is toward Gal-beta-1,3-GlcNAc and the lowest toward Gal-beta-1,3-GalNAc (By similarity).
Domains: Glyco_transf_29 (PF00777)

## Reactions
Cytidine 5'-monophosphate-N-acetylneuraminic acid + beta-D-galactosyl-(1->4)-N-acetyl-D-glucosaminyl-glycoprotein = Cytidine monophosphate + alpha-N-acetylneuraminyl-(2->3)-beta-D-galactosyl-(1->4)-N-acetyl-D-glucosaminyl-glycoprotein (experimental data)
CMP-N-acetylneuraminate + Lc4Cer = CMP+3'-isoLM1 (experimental data; R06153)
CMP-N-acetylneuraminate+ = CMP+ (experimental data; R09297)

## Associated metabolites
Cytidine monophosphate; Cytidine 5'-monophosphate-N-acetylneuraminic acid

## Pathways
Glycosaminoglycan biosynthesis - keratan sulfate (map00533); Glycosphingolipid biosynthesis - lacto and neolacto series (map00601); Other types of O-glycan biosynthesis (map00514); protein glycosylation

## Gene Ontology
Biological process: post-translational protein modification; keratan sulfate biosynthetic process; O-glycan processing
Cellular component: integral to Golgi membrane; Golgi membrane; extracellular region; Golgi cisterna membrane
Component: cell part; membrane part; intrinsic to membrane; intrinsic to organelle membrane; intrinsic to golgi membrane; integral to golgi membrane
Function: catalytic activity; transferase activity; transferase activity, transferring glycosyl groups; sialyltransferase activity
Molecular function: beta-galactoside (CMP) alpha-2,3-sialyltransferase activity; N-acetyllactosaminide alpha-2,3-sialyltransferase activity
Process: metabolic process; macromolecule metabolic process; macromolecule modification; protein modification process; protein amino acid glycosylation

## References
PMID 15489334, PMID 16710414, PMID 8333853